MetaCyc pathway: hydrogen oxidation III (anaerobic, NADP)

1 reaction in ModelSEED biochemistry, ordered through shared intermediates.

1. rxn07200 | hydrogen:NADP+ oxidoreductase | NADP + H2 <=> NADPH + H+ | EC 1.12.1.3; dG'0 14.4 +/- 1.5 kcal/mol (dGPredictor)

Classes: Hydrogen Oxidation; Hydrogen Production; Chemoautotrophic Energy Metabolism; Generation of Precursor Metabolite and Energy